EC 3.6.1.59: 5'-(N7-methyl 5'-triphosphoguanosine)-[mRNA] diphosphatase (BRENDA)
Reaction: a 5'-(N7-methyl 5'-triphosphoguanosine)-[mRNA] + H2O = N7-methylguanosine 5'-phosphate + a 5'-diphospho-[mRNA]
Class: Hydrolases > Acting on acid anhydrides > In phosphorus-containing anhydrides
Synonyms: Dcps, Dcs1, m7GpppN m7GMP phosphohydrolase, m7GpppX pyrophosphatase, yDcps, YLR270W

Malys, N.; McCarthy, J.E. Dcs2, a novel stress-induced modulator of m7GpppX pyrophosphatase activity that locates to P bodies (2006), J. Mol. Biol., 363, 370-382.
Organisms: Saccharomyces cerevisiae
Protein: DCS1 (Q06151)
Natural substrates and products: 7-methylguanosine 5'-diphosphate + H2O -> 7-methylguanosine 5'-phosphate + phosphate (cleavage of 7-methylguanosine 5'-diphosphate generated by Dcp1/Dcp2-mediated decapping in the 5' to 3' decay pathway); m7G5'ppp5'N(3'ppp5'N)n + H2O -> 7-methylguanosine 5'-phosphate + pp5'N(3'ppp5'N)n (cleavage of 5' end m7G-oligoribonucleotide fragments generated by 3' to 5' exonucleolytic decay)
Substrates and products: 7-methylguanosine 5'-diphosphate + H2O -> 7-methylguanosine 5'-phosphate + phosphate; m7G5'ppp5'G + H2O -> 7-methylguanosine 5'-phosphate + ?; m7G5'ppp5'N(3'ppp5'N)n + H2O -> 7-methylguanosine 5'-phosphate + pp5'N(3'ppp5'N)n (n = 1-8)
Inhibitors (-): Dcs2 protein (Dcs2 is recruited into cytoplasmic P bodies, its inhibitory function may be focused in these centres of mRNA storage/turnover. Dcs2 is a stress-induced regulatory protein that modulates m7GpppX pyrophosphatase activity)
KM: 0.00014 mM for m7G5'ppp5'G (pH 7.0, 30°C, Dcs1 homodimer); 0.00026 mM for 7-methylguanosine 5'-diphosphate (pH 7.0, 30°C, Dcs1 homodimer)
kcat: 0.0017 s-1 for 7-methylguanosine 5'-diphosphate (pH 7.0, 30°C, Dcs1 homodimer); 0.012 s-1 for m7G5'ppp5'G (pH 7.0, 30°C, Dcs1 homodimer)
kcat/KM: 6.5 mM-1 s-1 for 7-methylguanosine 5'-diphosphate (pH 7.0, 30°C, Dcs1 homodimer); 86 mM-1 s-1 for m7G5'ppp5'G (pH 7.0, 30°C, Dcs1 homodimer)
Function: malfunction (depletion of Dcs1, reduces chronological life span, possibly by modulating m7G misincorporation into nucleic acids. This can potentially link control of mRNA metabolism with senescence)
Subunits: dimer (Dcs1 is active as a homodimer. Dcs2 protein forms a heterodimer together with Dcs1, both modulating Dcs1 substrate specificity and suppressing its turnover number)
Names used: Dcps; Dcs1; m7GpppX pyrophosphatase

Singh, J.; Salcius, M.; Liu, S.W.; Staker, B.L.; Mishra, R.; Thurmond, J.; Michaud, G.; Mattoon, D.R.; Printen, J.; Christensen, J.; Bjornsson, J.M.; Pollok, B.A.; Kiledjian, M.; Stewart, L.; Jarecki, J.; Gurney, M.E. DcpS as a therapeutic target for spinal muscular atrophy (2008), ACS Chem. Biol., 3, 711-722.
Organisms: Homo sapiens
Protein: DCPS (Q96C86)
Natural substrates and products: m7G5'ppp5'N(3'ppp5'N)n + H2O -> 7-methylguanosine 5'-phosphate + pp5'N(3'ppp5'N)n (n = 1-8)
Inhibitors (-): C5-substituted quinazolines (C5-quinazolines potently inhibit DcpS decapping activity. Binding of C5-substituted quinazolines to DcpS holds the enzyme in an open, catalytically incompetent conformation); D156844 (highly effective at inhibiting recombinant DcpS decapping activity); m7G5'ppp5'G
IC50: 0.000015 mM for D156844 (pH and temperature not specified in the publication); 0.00003 mM for m7G5'ppp5'G (pH and temperature not specified in the publication)
Localisation: nucleus (DcpS is a nuclear shuttling protein)
Application: medicine (identification of DcpS as a candidate molecular target of the C5-substituted quinazolines for the potential treatment of spinal muscular atrophy)
Names used: Dcps

Liu, H.; Rodgers, N.D.; Jiao, X.; Kiledjian, M. The scavenger mRNA decapping enzyme DcpS is a member of the HIT family of pyrophosphatases (2002), EMBO J., 21, 4699-4708.
Organisms: Homo sapiens, Saccharomyces cerevisiae
Protein: DCPS (Q96C86) [Homo sapiens]; DCS1 (Q06151) [Saccharomyces cerevisiae]
Natural substrates and products: m7G5'ppp5'N(3'ppp5'N)n + H2O -> 7-methylguanosine 5'-phosphate + pp5'N(3'ppp5'N)n (n = 1-8) [Homo sapiens, Saccharomyces cerevisiae]
Substrates and products: m7G5'ppp5'N(3'ppp5'N)n + H2O -> 7-methylguanosine 5'-phosphate + pp5'N(3'ppp5'N)n (n = 1-8, DcpS is capable of acting on an mRNA once it is degraded down to 10 nuceotides) [Homo sapiens]; m7G5'ppp5'N(3'ppp5'N)n + H2O -> 7-methylguanosine 5'-phosphate + pp5'N(3'ppp5'N)n (n = 1-8, the recombinant protein specifically hydrolyzes methylated cap analog but does not hydrolyze unmethylated cap analog nor does it function on intact capped RNA. DcpS is capable of acting on an mRNA once it is degraded down to 10 nucleotides) [Homo sapiens]; Dcps shows no activity with 7-methylguanosine 5'-diphosphate [Homo sapiens]
Source tissue: K-562 cell [Homo sapiens]
Subunits: x * 38600, calculated from sequence [Homo sapiens]
Molecular weight: 38600 Da (x * 38600, calculated from sequence) [Homo sapiens]
Names used: Dcps [Homo sapiens]; yDcps [Saccharomyces cerevisiae]; YLR270W [Saccharomyces cerevisiae]

Liu, S.W.; Rajagopal, V.; Patel, S.S.; Kiledjian, M. Mechanistic and kinetic analysis of the DcpS scavenger decapping enzyme (2008), J. Biol. Chem., 283, 16427-16436.
Organisms: Homo sapiens
Protein: DCPS (Q96C86)
Natural substrates and products: m7G5'ppp5'N(3'ppp5'N)n + H2O -> 7-methylguanosine 5'-phosphate + pp5'N(3'ppp5'N)n (n = 1-8, decapping is an important process in the control of eukaryotic mRNA degradation. The scavenger decapping enzyme DcpS functions to clear the cell of cap structure following decay of the RNA body by catalyzing the hydrolysis of m7GpppN to m7Gp and ppN)
Substrates and products: m7G5'ppp5'N(3'ppp5'N)n + H2O -> 7-methylguanosine 5'-phosphate + pp5'N(3'ppp5'N)n (n = 1-8)
KM: DcpS exhibits different enzymatic kinetics under low and high substrate conditions, negative cooperativity between two wild type subunits, reduced decapping activity is displayed by the DcpSWT/HIT heterodimer under high substrate conditions
Subunits: dimer

Chen, N.; Walsh, M.A.; Liu, Y.; Parker, R.; Song, H. Crystal structures of human DcpS in ligand-free and m7GDP-bound forms suggest a dynamic mechanism for scavenger mRNA decapping (2005), J. Mol. Biol., 347, 707-718.
Organisms: Homo sapiens
Protein: DCPS (Q96C86)
Reaction and mechanism: a 5'-(N7-methyl 5'-triphosphoguanosine)-[mRNA] + H2O = N7-methylguanosine 5'-phosphate + a 5'-diphospho-[mRNA] ((1))
Natural substrates and products: m7G5'ppp5'N(3'ppp5'N)n + H2O -> 7-methylguanosine 5'-phosphate + pp5'N(3'ppp5'N)n (eukaryotic cells utilize DcpS, a scavenger decapping enzyme, to degrade the residual cap structure following 30-50 mRNA decay, thereby preventing the premature decapping of the capped long mRNA and misincorporation of methylated nucleotides in nucleic acids)
Substrates and products: 7-methylguanosine 5'-diphosphate + H2O -> 7-methylguanosine 5'-phosphate + phosphate; m7G5'ppp5'N(3'ppp5'N)n + H2O -> 7-methylguanosine 5'-phosphate + pp5'N(3'ppp5'N)n (Tyr273 seems to play an important role in cap binding and product release)
Function: physiological function (eukaryotic cells utilize DcpS, a scavenger decapping enzyme, to degrade the residual cap structure following 30-50 mRNA decay, thereby preventing the premature decapping of the capped long mRNA and misincorporation of methylated nucleotides in nucleic acids)
Subunits: dimer (in contrast, and similar to the m7GpppG-DcpS complex, DcpS with bound m7GDP is an asymmetric dimer in which the closed state appears to be the substrate-bound complex, whereas the open state mimics the product-bound complex. apo-DcpS is a symmetric dimer)
pH optimum: 7.5 (assay at)
Temperature optimum: 37 °C (assay at)
Crystal structure: hanging-drop vapor-diffusion method at 20°C. Structures of DcpS in ligand-free form and in a complex with m7GDP. Examination of the crystallographic B-factors indicates that the N-terminal domain in apo-DcpS is inherently flexible, and in a dynamic state ready for substrate binding and product release
Names used: Dcps; m7GpppN m7GMP phosphohydrolase

Liu, H.; Kiledjian, M. Scavenger decapping activity facilitates 5' to 3' mRNA decay (2005), Mol. Cell. Biol., 25, 9764-9772.
Organisms: Saccharomyces cerevisiae
Protein: DCS1 (Q06151)
Natural substrates and products: 7-methylguanosine 5'-diphosphate + H2O -> 7-methylguanosine 5'-phosphate + phosphate (mRNA degradation occurs through distinct pathways, one primarily from the 5' end of the mRNA and the second from the 3' end. Decay from the 3' end generates the m7G5'ppp5'N cap dinucleotide, which is subsequently hydrolyzed to m7Gp and nucleotidyl 5'-diphosphate in Saccharomyces cerevisiae by a scavenger decapping activity termed Dcs1p); m7G5'ppp5'N(3'ppp5'N)n + H2O -> 7-methylguanosine 5'-phosphate + pp5'N(3'ppp5'N)n (n = 1-8, mRNA degradation occurs through distinct pathways, one primarily from the 5' end of the mRNA and the second from the 3' end. Decay from the 3' end generates the m7GpppN cap dinucleotide, which is subsequently hydrolyzed to m7Gp and ppN in Saccharomyces cerevisiae by a scavenger decapping activity termed Dcs1p)
Substrates and products: 7-methylguanosine 5'-diphosphate + nucleotidyl 5'-diphosphate + H2O -> 7-methylguanosine 5'-phosphate + ?; m7G5'ppp5'N(3'ppp5'N)n + H2O -> 7-methylguanosine 5'-phosphate + pp5'N(3'ppp5'N)n (n = 1-8)
Function: malfunction (disruption of the DCS1 gene manifests a threefold increase of the TIF51A mRNA half-life. 5' to 3' exoribonucleolytic activity is impeded in the dcs1DELTAstrain, resulting in the accumulation of uncapped mRNA)
Names used: Dcps

Szczepaniak, S.A.; Jemielity, J.; Zuberek, J.; Kufel, J.; Darzynkiewicz, E. Bisphosphonate mRNA cap analog attached to Sepharose for affinity chromatography of decapping enzymes (2008), Nucleic Acids Symp. Ser., 52, 295-296.
Organisms: Arabidopsis thaliana
Purification: bisphosphonate mRNA cap analog attached to Sepharose for affinity chromatography of decapping enzymes
Names used: Dcps

van Dijk, E.; Le Hir, H.; Séraphin, B. DcpS can act in the 5'-3' mRNA decay pathway in addition to the 3'-5' pathway (2003), Proc. Natl. Acad. Sci. USA, 100, 12081-12086.
Organisms: Homo sapiens
Protein: DCPS (Q96C86)
Natural substrates and products: 7-methylguanosine 5'-diphosphate + H2O -> 7-methylguanosine 5'-phosphate + phosphate (eukaryotic mRNA degradation proceeds through two main pathways, both involving mRNA cap breakdown. In the 3'-5' mRNA decay pathway, mRNA body degradation generates free m7GpppN that is hydrolyzed by DcpS generating m7GMP. In the 5'-3' pathway, the recently identified human Dcp2 decapping enzyme cleaves the cap of deadenylated mRNAs to produce m7GDP and 5'-phosphorylated mRNA); m7G5'ppp5'N(3'ppp5'N)n + H2O -> 7-methylguanosine 5'-phosphate + pp5'N(3'ppp5'N)n (n = 1-8, eukaryotic mRNA degradation proceeds through two main pathways, both involving mRNA cap breakdown. In the 3'-5' mRNA decay pathway, mRNA body degradation generates free m7GpppN that is hydrolyzed by DcpS generating m7GMP. In the 5'-3' pathway, the recently identified human Dcp2 decapping enzyme cleaves the cap of deadenylated mRNAs to produce m7GDP and 5'-phosphorylated mRNA)
Substrates and products: 7-methylguanosine 5'-diphosphate + H2O -> 7-methylguanosine 5'-phosphate + phosphate; m7G5'ppp5'N(3'ppp5'N)n + H2O -> 7-methylguanosine 5'-phosphate + pp5'N(3'ppp5'N)n (n = 1-8)
Function: physiological function (eukaryotic mRNA degradation proceeds through two main pathways, both involving mRNA cap breakdown. In the 3'-5' mRNA decay pathway, mRNA body degradation generates free m7GpppN that is hydrolyzed by DcpS generating m7GMP. In the 5'-3' pathway, the human Dcp2 decapping enzyme cleaves the cap of deadenylated mRNAs to produce 7-methylguanosine 5'-diphosphate and 5'-phosphorylated mRNA)
Source tissue: HEK-293 cell
pH optimum: 8 (assay at)
Temperature optimum: 37 °C (assay at)
Names used: Dcps

Han, G.W.; Schwarzenbacher, R.; McMullan, D.; Abdubek, P.; Ambing, E.; Axelrod, H.; Biorac, T.; Canaves, J.M.; Chiu, H.J.; Dai, X.; Deacon, A.M.; DiDonato, M.; Elsliger, M.A.; Godzik, A.; Grittini, C.; Grzechnik, S.K.; Hale, J.; Hampton, E.; Haugen, J.; Hornsby, M.; Jaroszewski, L.; Klock, H.E.; Koesema, E.; Kreusch, A.; Kuhn, P.; Lesley, S.A.; McPhillips, T.M.; Miller, M.D.; Moy, K.; Nigoghossian, E.; Paulsen, J.; Quijano, K.; Reyes, R.; Spraggon, G.; Stevens R.C.; van den Bedem, H.; Velasquez, J.; Vincent, J.; White, A.; Wolf, G.; Xu, Q.; Hodgson, K.O.; Wooley, J.; Wilson, I.A. Crystal structure of an Apo mRNA decapping enzyme (DcpS) from Mouse at 1.83 A resolution (2005), Proteins, 60, 797-802.
Organisms: Mus musculus
Protein: Dcps (Q9DAR7)
Subunits: x * 37921, calculated from sequence
Molecular weight: 37921 Da (x * 37921, calculated from sequence)
pI: 5.4 (calculated from sequence)

Liu, S.W.; Jiao, X.; Liu, H.; Gu, M.; Lima, C.D.; Kiledjian, M. Functional analysis of mRNA scavenger decapping enzymes (2004), RNA, 10, 1412-1422.
Organisms: Homo sapiens
Protein: DCPS (Q96C86)
Substrates and products: m7G5'ppp5'N(3'ppp5'N)n + H2O n = 1-8; products: 7-methylguanosine 5'-phosphate + pp5'N(3'ppp5'N)n
Localisation: cytoplasm DcpS is predominantly a nuclear protein, with low levels of in the cytoplasm; nucleus DcpS is predominantly a nuclear protein, with low levels of in the cytoplasm
Temperature optimum: 37 assay at
Cloning: expression in Escherichia coli
Names used: Dcps
pH Optimum: 7.5 assay at

Shen, V.; Liu, H.; Liu, S.W.; Jiao, X.; Kiledjian, M. DcpS scavenger decapping enzyme can modulate pre-mRNA splicing (2008), RNA, 14, 1132-1142.
Organisms: Homo sapiens
Protein: DCPS (Q96C86)
Natural substrates and products: 7-methylguanosine 5'-diphosphate + H2O -> 7-methylguanosine 5'-phosphate + phosphate; m7G5'ppp5'N(3'ppp5'N)n + H2O -> 7-methylguanosine 5'-phosphate + pp5'N(3'ppp5'N)n (n = 1-8)
Function: physiological function (DcpS is a molecule that modulates cap concentrations for cellular homeostasis of gene expression activities involving at least RNA processing. A nuclear function for DcpS in maintaining proper pre-mRNA splicing)
Localisation: nucleus (nucleocytoplasmic shuttling protein)
Names used: Dcps

Kowalska, J.; Wypijewska del Nogal, A.; Darzynkiewicz, Z.M.; Buck, J.; Nicola, C.; Kuhn, A.N.; Lukaszewicz, M.; Zuberek, J.; Strenkowska, M.; Ziemniak, M.; Maciejczyk, M.; Bojarska, E.; Rhoads, R.E.; Darzynkiewicz, E.; Sahin, U.; Jemielity, J. Synthesis, properties, and biological activity of boranophosphate analogs of the mRNA cap: versatile tools for manipulation of therapeutically relevant cap-dependent processes (2014), Nucleic Acids Res., 42, 10245-10264.
Organisms: Caenorhabditis elegans, Homo sapiens
Protein: dcs-1 (G5EFS4) [Caenorhabditis elegans]; DCPS (Q96C86) [Homo sapiens]
Substrates and products: 7-dimethylguanosine 5'-[3-(5'-guanosinyl)-3-boranotriphosphate] + H2O -> 7-methylguanosine 5'-phosphate + ? (boranophosphate analog of the mRNA cap. 90 Min reaction time, 11% cleavage of S-enantiomer, 98% cleavage of R-enantiomer) [Homo sapiens]; 7-dimethylguanosine 5'-[3-(5'-guanosinyl)-3-boranotriphosphate] + H2O -> 7-methylguanosine 5'-phosphate + ? (boranophosphate analog of the mRNA cap. 90 Min reaction time, 6% cleavage of S-enantiomer, 97% cleavage of R-enantiomer) [Caenorhabditis elegans]; 7-methylguanosin-5'-yl-[3-(5'-guanosinyl)-2-boranotriphosphate] + H2O -> 7-methylguanosine 5'-phosphate + ? (boranophosphate analog of the mRNA cap. 10 Min reaction time, 90-100% cleavage) [Caenorhabditis elegans]; 7-methylguanosin-5'-yl-[3-(5'-guanosinyl)-2-boranotriphosphate] + H2O -> 7-methylguanosine 5'-phosphate + ? (boranophosphate analog of the mRNA cap. 90 Min reaction time, 12-19% cleavage) [Homo sapiens]; m7G5'ppp5'G + H2O -> 7-methylguanosine 5'-phosphate + GDP [Homo sapiens, Caenorhabditis elegans]
Names used: Dcps [Homo sapiens, Caenorhabditis elegans]

Wulf, M.G.; Buswell, J.; Chan, S.H.; Dai, N.; Marks, K.; Martin, E.R.; Tzertzinis, G.; Whipple, J.M.; Correa, I.R.; Schildkraut, I. The yeast scavenger decapping enzyme DcpS and its application for in vitro RNA recapping (2019), Sci. Rep., 9, 8594 .
Organisms: Saccharomyces cerevisiae
Natural substrates and products: a 5'-(N7-methyl 5'-triphosphoguanosine)-[mRNA] + H2O -> N7-methylguanosine 5'-phosphate + a 5'-diphospho-[mRNA] (the enzyme decaps RNA transcripts as long as 1400 nucleotides)
Substrates and products: 5'-[GpppA]GUAGAACUUCGUCGAGUACGCUCAA[FAM]-3' + H2O -> ? (the substrate is 95% decapped at 0.0027 mM enzyme); 5'-[GpppC]GUAGAACUUCGUCGAGUACGCUCAA[FAM]-3' + H2O -> ? (the substrate is 95% decapped at 0.0027 mM enzyme); 5'-[GpppG]GUAGAACUUCGUCGAGUACGCUCAA[FAM]-3' + H2O -> ? (the substrate is 95% decapped at 0.0027 mM enzyme); 5'-[GpppU]GUAGAACUUCGUCGAGUACGCUCAA[FAM]-3' + H2O -> ? (the substrate is 95% decapped at 0.0027 mM enzyme); 5'-[m7AraGpppA]GUAGAACUUCGUCGAGUACGCUCAA[FAM]-3' + H2O -> ? (the substrate is 95% decapped at 0.0027 mM enzyme); 5'-[m7AraGpppC]GUAGAACUUCGUCGAGUACGCUCAA[FAM]-3' + H2O -> ? (the substrate is 95% decapped at 0.0027 mM enzyme); 5'-[m7AraGpppG]GUAGAACUUCGUCGAGUACGCUCAA[FAM]-3' + H2O -> ? (the substrate is 95% decapped at 0.0027 mM enzyme); 5'-[m7AraGpppU]GUAGAACUUCGUCGAGUACGCUCAA[FAM]-3' + H2O -> ? (the substrate is 95% decapped at 0.0027 mM enzyme); 5'-[m7dGpppA]GUAGAACUUCGUCGAGUACGCUCAA[FAM]-3' + H2O -> ? (the substrate is 95% decapped at 0.0027 mM enzyme); 5'-[m7dGpppC]GUAGAACUUCGUCGAGUACGCUCAA[FAM]-3' + H2O -> ? (the substrate is 95% decapped at 0.0027 mM enzyme); 5'-[m7dGpppG]GUAGAACUUCGUCGAGUACGCUCAA[FAM]-3' + H2O -> ? (the substrate is 95% decapped at 0.0027 mM enzyme); 5'-[m7dGpppU]GUAGAACUUCGUCGAGUACGCUCAA[FAM]-3' + H2O -> ? (the substrate is 95% decapped at 0.0027 mM enzyme); 5'-[m7GppPAm]GUAGAACUUCGUCGAGUACGCUCAA[FAM]-3' + H2O -> ? (the substrate is 95% decapped at 0.0027 mM enzyme); 5'-[m7GpppA]GUAGAACUUCGUCGAGUACGCUCAA[FAM]-3' + H2O -> ? (the substrate is 95% decapped at 0.0027 mM enzyme); 5'-[m7GpppCm]GUAGAACUUCGUCGAGUACGCUCAA[FAM]-3' + H2O -> ? (the substrate is 95% decapped at 0.0027 mM enzyme); 5'-[m7GpppC]GUAGAACUUCGUCGAGUACGCUCAA[FAM]-3' + H2O -> ? (the substrate is 95% decapped at 0.0027 mM enzyme); 5'-[m7GpppGm]GUAGAACUUCGUCGAGUACGCUCAA[FAM]-3' + H2O -> ? (the substrate is 95% decapped at 0.0027 mM enzyme); 5'-[m7GpppG]GUAGAACUUCGUCGAGUACGCUCAA[FAM]-3' + H2O -> ? (the substrate is 95% decapped at 0.0027 mM enzyme); 5'-[m7Gpppm6Am]GUAGAACUUCGUCGAGUACGCUCAA[FAM]-3' + H2O -> ? (the substrate is 95% decapped at 0.0027 mM enzyme); 5'-[m7Gpppm6A]GUAGAACUUCGUCGAGUACGCUCAA[FAM]-3' + H2O -> ? (the substrate is 95% decapped at 0.0027 mM enzyme); 5'-[m7GpppUm]GUAGAACUUCGUCGAGUACGCUCAA[FAM]-3' + H2O -> ? (the substrate is 95% decapped at 0.0027 mM enzyme); 5'-[m7GpppU]GUAGAACUUCGUCGAGUACGCUCAA[FAM]-3' + H2O -> ? (the substrate is 95% decapped at 0.0027 mM enzyme); 5'-[m7Gppp]GUAGAACUUCGUCGAGUACGCUCAA[FAM]-3' + H2O -> ? (the substrate is 95% decapped at 0.0027 mM enzyme); the enzyme can decap most guanosine caps. In contrast, it shows no activity towards adenosine, cytidine or uridine capped RNAs
Metals and ions: the enzyme is independent of divalent metal ions
Inhibitors (-): KCl (the decapping reaction is significantly inhibited by increasing salt concentration, with KCl being a more potent inhibitor than NaCl); NaCl (the decapping reaction is significantly inhibited by increasing salt concentration, with KCl being a more potent inhibitor than NaCl)
Cloning: expressed in Escherichia coli ER3600 cells
Purification: HisTrap, SP, and Q resin column chromatography
Names used: Dcps; Dcs1; scavenger mRNA decapping enzyme

Krempl, C.; Lazzaretti, D.; Sprangers, R. A structural biology view on the enzymes involved in eukaryotic mRNA turnover (2023), Biol. Chem., 404, 1101-1121.
Organisms: Homo sapiens, Mus musculus, Saccharomyces cerevisiae, Thermochaetoides thermophila, Thermochaetoides thermophila CBS 144.50, Thermochaetoides thermophila DSM 1495, Thermochaetoides thermophila IMI 039719
Protein: DCPS (Q96C86) [Homo sapiens]; Dcps (Q9DAR7) [Mus musculus]; DCS1 (Q06151) [Saccharomyces cerevisiae]; G0S8A3 (Thermochaetoides thermophila) [Thermochaetoides thermophila, Thermochaetoides thermophila CBS 144.50, Thermochaetoides thermophila DSM 1495, Thermochaetoides thermophila IMI 039719]
Reaction and mechanism: a 5'-(N7-methyl 5'-triphosphoguanosine)-[mRNA] + H2O = N7-methylguanosine 5'-phosphate + a 5'-diphospho-[mRNA] (the enzyme undergoes a large structural change upon substrate recruitment, which results in the formation of one catalytically competent active site. At the same time, the other substrate binding site opens into an inactive conformation that allows for the concomitant recruitment of a second substrate. Upon hydrolysis of the first substrate, the N-terminal lid domain flips over to form a catalytically competent active site around the second substrate, and consequently releases the products from the first active site. These flipping motions become fast in the presence of a large excess of substrate, thereby inhibiting substrate turnover) [Mus musculus, Homo sapiens, Saccharomyces cerevisiae, Thermochaetoides thermophila]
Natural substrates and products: a 5'-(N7-methyl 5'-triphosphoguanosine)-[mRNA] + H2O -> N7-methylguanosine 5'-phosphate + a 5'-diphospho-[mRNA] [Mus musculus, Homo sapiens, Saccharomyces cerevisiae, Thermochaetoides thermophila, Thermochaetoides thermophila DSM 1495, Thermochaetoides thermophila CBS 144.50, Thermochaetoides thermophila IMI 039719]; short 5'cap mRNA fragments (products of the exosomal degradation process, small capped RNA fragment of 2-5 nucleotides) are subsequently decapped by the scavenger decapping enzyme DcpS/Dcs1p, that releases m7GMP and the 5' diphosphorylated mRNA fragment. Interaction between DcpS and the exosome [Mus musculus, Homo sapiens, Saccharomyces cerevisiae, Thermochaetoides thermophila, Thermochaetoides thermophila DSM 1495, Thermochaetoides thermophila CBS 144.50, Thermochaetoides thermophila IMI 039719]
Substrates and products: enzyme DcpS is only active on very short mRNA fragments as longer mRNAs prevent the formation of the closed active site due to steric clashes between the enzyme and the third base in the substrate. Functionally, this elegant mechanism prevents the decapping of long mRNAs that might still be actively involved in translation [Mus musculus, Homo sapiens, Saccharomyces cerevisiae, Thermochaetoides thermophila, Thermochaetoides thermophila DSM 1495, Thermochaetoides thermophila CBS 144.50, Thermochaetoides thermophila IMI 039719]; S: a 5'-(N7-methyl 5'-triphosphoguanosine)-[mRNA] + H2O -> N7-methylguanosine 5'-phosphate + a 5'-diphospho-[mRNA] [Homo sapiens]
Function: the catalytic triad is H-x-H-x-H [Homo sapiens]; physiological function (the enzyme DcpS is involved in mRNA decapping in 3'->5' mRNA decay. The decapping of a transcript results in an immediate inhibition of translation initiation and thus prevents the production of truncated proteins that can still occur in the 3'->5' degradation pathway) [Mus musculus, Homo sapiens, Saccharomyces cerevisiae, Thermochaetoides thermophila]
Subunits: x * 80000, SDS-PAGE [Mus musculus, Homo sapiens, Saccharomyces cerevisiae, Thermochaetoides thermophila]; homodimer (in the apo state, DcpS forms a symmetric homodimer with two active sites, each between the N- and C-terminal lobes) [Mus musculus, Homo sapiens, Saccharomyces cerevisiae, Thermochaetoides thermophila]
Crystal structure: crystal structure analysis, PDB ID 1VLR [Mus musculus]; crystal structure analysis, PDB ID 6GBS [Thermochaetoides thermophila]; crystal structure analysis, PDB IDs 5OSY, 3BL7, 3BL9 3BLA, 1ST0, 1ST4, 1XMM, 1XML, 4QDE, 4QDV, 4QEB [Homo sapiens]; crystal structure analysis, PDB IDs 6TRQ, 5BV3 [Saccharomyces cerevisiae]
Names used: CTHT_0038110 [Thermochaetoides thermophila]; Dcps [Mus musculus, Homo sapiens, Saccharomyces cerevisiae, Thermochaetoides thermophila]; Dcs1 [Saccharomyces cerevisiae]; m7GpppX diphosphatase (SwissProt) [Mus musculus, Homo sapiens, Saccharomyces cerevisiae]; mRNA decapping enzyme [Mus musculus, Homo sapiens, Saccharomyces cerevisiae, Thermochaetoides thermophila]; scavenger decapping enzyme [Mus musculus, Homo sapiens, Saccharomyces cerevisiae, Thermochaetoides thermophila]